Organism: Homo sapiens

Regulation collected from pathway and interaction resources:
1. AR (Androgen receptor) regulates transcription of [this gene product] [HTRIdb; PMID 20610535]
2. hsa-miR-373-3p targets the mRNA of [this gene product] [miRecords; PMID 15685193]
3. Binding partners, no direction known: [this gene product] [DIP, HINT; PMID 22078563, 17105344, 23519669]

Intercellular roles and location: intracellular

Target: GLTP
Identifier: Q9NZD2
Protein name: Glycolipid transfer protein